Relations of Homo sapiens VNN1 in Comparative Toxicogenomics Database, through Pathway Commons
This database curates links between chemicals and genes. Its gene-to-gene pairs are inferred by rule, often only because both genes are linked to the same chemical, so the cited papers may not show a direct effect.

VNN1 has its expression controlled by PPARA [PMID 16197558]; PPARG [PMID 16197558].
VNN1 is affected by 17beta-estradiol [PMID 20660070, 22217510]; Arsenic Trioxide [PMID 15761015]; Citreoviridin [PMID 28645467]; Clofop [PMID 16197558]; N(alpha)-methyl-L-tryptophan [PMID 31054353]; Rosiglitazone [PMID 21515302, 25572481]; Zinc deficiency [PMID 16979875]; allyl alcohol [PMID 21907259]; amphotericin B [PMID 28534445]; azathioprine [PMID 22623647]; benzo[a]pyrene [PMID 15034205, 20106945, 21632981, 21871943, 27901495]; bosentan [PMID 29761207]; butanal [PMID 26079696]; cadmium atom [PMID 35301059]; chloroform [PMID 21907259]; ciglitazone [PMID 16197558]; cisplatin [PMID 27317936]; copper(II) sulfate [PMID 19549813]; cyclosporin A [PMID 19770486, 20106945, 25562108, 27989131]; dicrotophos [PMID 28302478]; ethylene glycol [PMID 21907259]; fenofibrate [PMID 11798191, 25572481, 27665778, 32741897]; formaldehyde [PMID 21907259, 23649840]; leflunomide [PMID 24136188, 28988120]; norethisterone acetate [PMID 22217510].
VNN1 is affected by oleic acid [PMID 31340670]; paracetamol [PMID 21420995, 29067470, 29246445, 33387578]; perfluorononanoic acid [PMID 32588087]; phenol [PMID 21907259]; progesterone [PMID 20660070]; propanal [PMID 26079696]; quercetin [PMID 21632981]; tris(2-butoxyethyl) phosphate [PMID 29024780]; troglitazone [PMID 21515302, 25572481, 28973697]; zoledronic acid [PMID 24714768].